Relations of Homo sapiens MMS22L in Comparative Toxicogenomics Database, through Pathway Commons

MMS22L is affected by Aflatoxin B2 alpha [PMID 30157460]; Dasatinib [PMID 20579391]; N(alpha)-methyl-L-tryptophan [PMID 31054353]; aflatoxin B1 [PMID 22100608, 30157460]; aflatoxin M1 [PMID 30928695]; all-trans-retinoic acid [PMID 33167477]; aristolochic acid A [PMID 33212167]; benzo[a]pyrene [PMID 20064835, 26238291, 30157460, 32234424]; benzo[a]pyrene diol epoxide I [PMID 26238291]; bisphenol A [PMID 26063408, 29275510, 33670352]; butanal [PMID 26079696]; calcitriol [PMID 21592394]; crotonaldehyde [PMID 20471460]; melphalan [PMID 22363485]; propanal [PMID 26079696]; sunitinib [PMID 31533062]; testosterone [PMID 21592394].